Class: enzyme

Ligands:
1. compound 23 [PMID: 17125252] (inhibitor, inhibition, non-selective; pKi 6.2; human; PMID 17125252)
2. compound 38a [PMID: 15634016] (inhibitor, inhibition, selective; pKi 7.7; human; PMID 15634016)
3. compound 39a [PMID: 15634016] (inhibitor, inhibition, selective; pKi 7.4; human; PMID 15634016)
4. esculetin (inhibitor, inhibition; pIC50 6.4; human; PMID 31163215)

Target: CYP2A6
Family: CYP2 family: drug metabolising subset
Genes: human CYP2A6